Automatic matches of the figure's words to Homo sapiens gene names (unchecked): MTOR, RNF152, SESN2, FLCN, DEPTOR, TSC2, RHEB, RHO, PTEN, RICTOR, IRS1, GRB10, SKP2, GSK3B, EIF4E, PDK1, RS1, SGK1

Caption: Differentially methylated genes of mTOR signaling pathway at CG (a) and CHH types (b). Compared with the control group, the red marked that the methylation levels of the genes were higher in zebrafish of the leucine programming group, and the green marked the lower levels
Paper: Early leucine programming on protein utilization and mTOR signaling by DNA methylation in zebrafish (Danio rerio). Qiang-Sheng Zhu, et al. Nutr Metab (Lond). 2020;17:67. PMC7427859, F5
Pathway figure: Differentially methylated genes of mTOR signaling pathway at CG (a) and CHH types (b)
